kcnip3b (ZFIN:ZDB-GENE-040426-1752)
Organism: Danio rerio
Type: Gene Ontology causal activity model

Annotated activities:
- kcnip3b acts causally upstream of or within endocrine pancreas development [PMID 17450605]